Pathway: GMP biosynthesis
Organism: Syntrophotalea carbinolica (strain DSM 2380 / NBRC 103641 / GraBd1) (Pelobacter carbinolicus)

Class: Purine metabolism

Sub-pathway: GMP from XMP (L-Gln route)
Step 1 of 1: GMP synthase [glutamine-hydrolyzing], gene guaA (Pcar_1218), UniProt Q3A590, EC 6.3.5.2
  XMP + L-glutamine + ATP + H2O = GMP + L-glutamate + AMP + diphosphate + 2 H(+) [RHEA:11680]
  Evidence for the pathway: by sequence model
